RNF8 (Homo sapiens): relations recorded in Comparative Toxicogenomics Database
Pathway Commons computed the links between genes from records about chemicals. Many just mean that two genes share a chemical or a treatment in the cited papers.

RNF8 has its expression controlled by TP53 [PMID 36634904].
RNF8 is affected by Aflatoxin B2 alpha [PMID 30157460]; Arsenic [PMID 25304211]; Salinomycin [PMID 19682730]; aflatoxin B1 [PMID 30157460]; amiodarone [PMID 19774075]; bisphenol A [PMID 31601247]; cadmium atom [PMID 24376830]; caffeine [PMID 35688186]; cisplatin [PMID 30871063]; copper(II) sulfate [PMID 19549813]; coumarin [PMID 35688186]; dicrotophos [PMID 28302478]; fulvestrant [PMID 31601247]; ketoconazole [PMID 36621641]; ochratoxin A [PMID 29098329]; temozolomide [PMID 31758290].